Urea cycle in Gallus gallus (Chicken)

Class: Nitrogen metabolism

Sub-pathway: L-citrulline from L-ornithine and carbamoyl phosphate
Step 1 of 1: Ornithine transcarbamylase, mitochondrial, gene OTC, UniProt Q9YHY9, EC 2.1.3.3
  L-citrulline + phosphate + H(+) => carbamoyl phosphate + L-ornithine [RHEA:19513] PMID:7332529
  Regulation: Inhibition by ornithine increases at higher pH.
  Location: Mitochondrion matrix
  Evidence for the pathway: curator inference (PMID:7332529)

Sub-pathway: (N(omega)-L-arginino)succinate from L-aspartate and L-citrulline
Step 1 of 1: Argininosuccinate synthase, gene ASS1, UniProt Q5ZJ23, EC 6.3.4.5
  L-citrulline + L-aspartate + ATP = 2-(N(omega)-L-arginino)succinate + AMP + diphosphate + H(+) [RHEA:10932]
  Location: Cytoplasm, cytosol
  Function: One of the enzymes of the urea cycle, the metabolic pathway transforming neurotoxic amonia produced by protein catabolism into inocuous urea in the liver of ureotelic animals. Catalyzes the formation of arginosuccinate from aspartate, citrulline and ATP and together with ASL it is responsible for the biosynthesis of arginine in most body tissues.
  Evidence for the pathway: by similarity
